A drug group

[Class]
- Neuropsychiatric agent
- DG02030  Anesthetics
- DG01675  Local anesthetic
- DG01673  Amide type local anesthetic

The drug group described above: Dibucaine
KEGG drug group DG00297
Also called: Cinchocaine

[Members]
- D00733  Dibucaine (USP); Cinchocaine (INN)
- D02220  Dibucaine hydrochloride (JP19/USP)

[Comment]
- ATC code: C05AD04 D04AB02 N01BB06 S01HA06 S02DA04
